poly(ribitol phosphate) wall teichoic acid biosynthesis I (B. subtilis) in Streptomyces coelicolor A3(2)
Subsystem of Sco-GEM, a genome-scale metabolic model of Streptomyces coelicolor A3(2). It holds 1 reaction and 2 genes.
The model file names no subsystems; reactions are grouped by the subsystem or pathway that their identifiers have in BiGG, VMH, KEGG or MetaCyc, so a group may be only a fragment of its pathway.

1. teichoic acid transporter (tcaABC), EC 3.6.3.40
   ATP [cytoplasm] + glycerol teichoic acid (n=25), unlinked, glucose substituted [cytoplasm] + H2O [cytoplasm] → ADP [cytoplasm] + glycerolteichoicacid(n=25),unlinked,glucosesubstituted [extracellular] + H+ [cytoplasm] + Phosphate [cytoplasm]
   Genes: G_SCO6758 or G_SCO2996